Organism: Pseudomonas aeruginosa PAO1
Location: Cytoplasmic
General function: regulation of transcription, DNA-templated
Specific function: sequence-specific DNA binding transcription factor activity, DNA binding

Protein: probable transcriptional regulator (PA3249)